# TCA Cycle (Ubiquinol-8) (SMP0001024, PW001008)

Organism: Escherichia coli
Category: Metabolite Pathway / Metabolic

## Summary
The citric acid cycle (also named tricarboxylic acid (TCA) cycle or the Krebs cycle), is a collection of 9 enzyme-catalyzed chemical reactions that occur in all living cells undergoing aerobic respiration. The citric acid cycle itself was officially identified in 1937 by Hans Adolf Krebs, who received the Nobel Prize for this discovery in 1953. In eukaryotes, the citric acid cycle occurs in the mitochondria. In prokaryotes, the TCA cycle occurs in the cytoplasm. The TCA cycle starts with acetyl-CoA, which is the “fuel†for the entire cycle. This important molecule comes from the breakdown of glycogen (a stored form of glucose), fats, and many amino acids. At beginning, acetyl-CoA first transfers its 2-carbon acetyl group to the 4-carbon acceptor compound called oxaloacetate to form the 6-carbon compound (citrate) for which the cycle is named. The resulting citrate will have numbers of chemical transformations, whereby it loses one carboxyl group (leading to the 5-carbon compound called alpha-ketoglutarate) and then a second carboxyl group (leading to the 4-carbon compound called succinate). Succinate molecule is further oxidized to fumarate, then malate and finally oxaloacetate. The regeneration of the 4-carbon oxaloacetate, allows the TCA cycle to continue. Oxidation step generates energy that is transferring energy-rich electrons for NAD+ to form NADH in TCA cycle. Each acetyl group will generate 3 NADH in TCA cycle.

## Reactions
1. Water + Oxalacetic acid + Acetyl-CoA => Coenzyme A + Citric acid + Hydrogen Ion; catalysed by citrate synthase (gltA)
2. Citric acid => Water + cis-Aconitic acid; catalysed by Citrate hydro-lyase (acnB), Citrate hydro-lyase (cis-aconitate-forming) (acnA); EC 4.2.1.3
3. cis-Aconitic acid + Water => D-threo-Isocitric acid; catalysed by Citrate hydro-lyase (cis-aconitate-forming) (acnA), Citrate hydro-lyase (acnB)
4. NADP + D-threo-Isocitric acid => Oxoglutaric acid + Carbon dioxide + NADPH; catalysed by citrate dehydrogenase (icd); EC 1.1.1.42
5. Coenzyme A + Oxoglutaric acid + NAD => NADH + Succinyl-CoA + Carbon dioxide; catalysed by 2-oxoglutarate dehydrogenase (lpd, sucB, sucA); EC 1.2.4.2
6. Adenosine diphosphate + Succinyl-CoA + Phosphate => Coenzyme A + Succinic acid + Adenosine triphosphate; catalysed by succinyl-CoA synthetase (sucD, sucC); EC 6.2.1.5
7. Succinic acid + Ubiquinone-8 => Fumaric acid + Ubiquinol 8; catalysed by succinate:quinone oxidoreductase (sdhA, sdhB, sdhD, sdhC)
8. Water + Fumaric acid => L-Malic acid; catalysed by fumarase hydratase (fumC, fumB, fumA); EC 4.2.1.2
9. L-Malic acid + NAD => NADH + Hydrogen Ion + Oxalacetic acid; catalysed by malate dehydrogenase (mdh); EC 1.1.1.37
10. Quinone + L-Malic acid => Oxalacetic acid + Hydroquinone; catalysed by Malate:quinone oxidoreductase (mqo)

## Linked pathways
ornithine metabolism (SMP00813); glycolysis and pyruvate dehydrogenase (SMP00807); Aspartate metabolism (SMP00809)

## Proteins
Aconitate hydratase 1 (acnA, P25516); lipoamide dehydrogenase (lpd, P0A9P0); succinate dehydrogenase, FeS subunit (sdhB, P07014); Fumarate hydratase class I, anaerobic (fumB, P14407); succinate:quinone oxidoreductase, FAD binding protein (sdhA, P0AC41); succinate dehydrogenase fumarate reductase, membrane anchor subunit (sdhD, P0AC44); succinate dehydrogenase (sdhC, P69054); Dihydrolipoyllysine-residue succinyltransferase component of 2-oxoglutarate dehydrogenase complex (sucB, P0AFG6); 2-oxoglutarate dehydrogenase E1 component (sucA, P0AFG3); Succinyl-CoA ligase [ADP-forming] subunit alpha (sucD, P0AGE9); Succinyl-CoA ligase [ADP-forming] subunit beta (sucC, P0A836); Fumarate hydratase class I, aerobic (fumA, P0AC33); Isocitrate dehydrogenase [NADP] (icd, P08200); Fumarate hydratase class II (fumC, P05042); Malate:quinone oxidoreductase (mqo, P33940); Citrate synthase monomer (gltA, P0ABH7); Malate dehydrogenase (mdh, P61889); Aconitate hydratase 2 (acnB, P36683)

## Metabolites
Acetyl-CoA; Adenosine diphosphate; Adenosine triphosphate; Carbon dioxide; Citric acid; Coenzyme A; D-threo-Isocitric acid; Fumaric acid; Hydrogen Ion; Hydroquinone; L-Malic acid; NAD; NADH; NADP; NADPH; Oxalacetic acid; Oxoglutaric acid; Phosphate; Quinone; Succinic acid; Succinyl-CoA; Ubiquinol 8; Ubiquinone-8; Water; cis-Aconitic acid

## References
PMID 13152052, PMID 3889909, PMID 3332995, PMID 9421904, PMID 1541275, PMID 9097039, PMID 8202364, PMID 9278503, PMID 16738553, PMID 9352899, PMID 3112144, PMID 8905232, PMID 6376123, PMID 6376124, PMID 6352260, PMID 3002435, PMID 9097040